Curated chemical-gene interactions, Comparative Toxicogenomics Database (part 13 of 21)
Organism: Mus musculus

- PALS2 mRNA alternative form affects the susceptibility to the compound (PMID 31020848)
- the compound promotes the reaction [Cholesterol results in increased cleavage of PARP1 protein] (PMID 33239236)
- Melatonin inhibits the reaction [the compound results in decreased expression of PARP1 mRNA] (PMID 36633214)
- Resveratrol inhibits the reaction [the compound promotes the reaction [Cholesterol results in increased cleavage of PARP1 protein]] (PMID 33239236)
- [Dextran Sulfate co-treated with the compound] results in decreased expression of PARVB protein (PMID 35999755)
- [the compound co-treated with Tretinoin] results in increased expression of PAX7 mRNA (PMID 30951980)
- [the compound co-treated with Diethylhexyl Phthalate co-treated with Dibutyl Phthalate co-treated with butylbenzyl phthalate co-treated with diethyl phthalate co-treated with di-n-octyl phthalate co-treated with diisodecyl phthalate co-treated with diisononyl phthalate] results in increased expression of PCK1 mRNA (PMID 35739755)
- [the compound co-treated with sodium arsenite] results in increased expression of PCK1 mRNA (PMID 30208560)
- the compound promotes the reaction [Dietary Fats results in increased expression of PCK1 mRNA] (PMID 33265944)
- [Tetrachlorodibenzodioxin co-treated with 2,4,5,2',4',5'-hexachlorobiphenyl co-treated with Diethylhexyl Phthalate co-treated with the compound] results in increased expression of PCK1 mRNA (PMID 28433925)
- 4-methyl-N1-(3-phenylpropyl)benzene-1,2-diamine inhibits the reaction [the compound results in decreased activity of PCNA protein] (PMID 33485121)
- Acetylcysteine inhibits the reaction [the compound results in decreased activity of PCNA protein] (PMID 33485121)
- benzyloxycarbonylvalyl-alanyl-aspartyl fluoromethyl ketone inhibits the reaction [the compound results in decreased activity of PCNA protein] (PMID 33485121)
- Melatonin inhibits the reaction [the compound results in decreased expression of PCNA mRNA] (PMID 36633214)
- [the compound co-treated with Tretinoin] results in decreased expression of PCOLCE mRNA (PMID 30951980)
- [the compound results in increased methylation of PDE10A intron] which results in increased abundance of 5-hydroxymethylcytosine (PMID 30044229)
- [the compound co-treated with Tretinoin] results in decreased expression of PDE3A mRNA (PMID 30951980)
- [the compound results in increased methylation of PDE4D exon] which results in increased abundance of 5-hydroxymethylcytosine (PMID 30044229)
- [the compound co-treated with Tretinoin] results in decreased expression of PDGFRA mRNA (PMID 30951980)
- [the compound co-treated with Diethylhexyl Phthalate co-treated with diethyl phthalate co-treated with diisononyl phthalate co-treated with di-n-octyl phthalate co-treated with Dibutyl Phthalate co-treated with butylbenzyl phthalate co-treated with diisodecyl phthalate] results in decreased expression of PDK3 mRNA (PMID 37364641)
- [the compound co-treated with Diethylhexyl Phthalate co-treated with diethyl phthalate co-treated with diisononyl phthalate co-treated with di-n-octyl phthalate co-treated with Dibutyl Phthalate co-treated with butylbenzyl phthalate co-treated with diisodecyl phthalate] results in decreased expression of PDK4 mRNA (PMID 37364641)
- [Dextran Sulfate co-treated with the compound] results in decreased expression of PECAM1 protein (PMID 35999755)
- [Tetrachlorodibenzodioxin co-treated with 2,4,5,2',4',5'-hexachlorobiphenyl co-treated with Diethylhexyl Phthalate co-treated with the compound] affects the expression of PER1 mRNA (PMID 32784060)
- [Tetrachlorodibenzodioxin co-treated with 2,4,5,2',4',5'-hexachlorobiphenyl co-treated with Diethylhexyl Phthalate co-treated with the compound] results in increased expression of PER1 mRNA (PMID 28433925)
- SR9009 inhibits the reaction [the compound results in increased expression of PER2 mRNA] (PMID 33297044)
- [Tetrachlorodibenzodioxin co-treated with 2,4,5,2',4',5'-hexachlorobiphenyl co-treated with Diethylhexyl Phthalate co-treated with the compound] affects the expression of PER2 mRNA (PMID 32784060)
- [Tetrachlorodibenzodioxin co-treated with 2,4,5,2',4',5'-hexachlorobiphenyl co-treated with Diethylhexyl Phthalate co-treated with the compound] results in increased expression of PER2 mRNA (PMID 28433925)
- [Tetrachlorodibenzodioxin co-treated with 2,4,5,2',4',5'-hexachlorobiphenyl co-treated with Diethylhexyl Phthalate co-treated with the compound] results in increased expression of PER3 mRNA (PMID 28433925)
- [the compound co-treated with Tretinoin] results in decreased expression of PERP mRNA (PMID 30951980)
- [the compound co-treated with Diethylhexyl Phthalate co-treated with diethyl phthalate co-treated with diisononyl phthalate co-treated with di-n-octyl phthalate co-treated with Dibutyl Phthalate co-treated with butylbenzyl phthalate co-treated with diisodecyl phthalate] results in decreased expression of PFKP mRNA (PMID 37364641)
- [Dextran Sulfate co-treated with the compound] results in decreased expression of PFN1 protein (PMID 35999755)
- [rhosin co-treated with the compound] results in decreased expression of PFN1 protein (PMID 39527977)
- Y 27632 inhibits the reaction [the compound results in increased expression of PFN1 protein] (PMID 39527977)
- [the compound co-treated with Diethylhexyl Phthalate co-treated with diethyl phthalate co-treated with diisononyl phthalate co-treated with di-n-octyl phthalate co-treated with Dibutyl Phthalate co-treated with butylbenzyl phthalate co-treated with diisodecyl phthalate] results in decreased expression of PGAM1 mRNA (PMID 37364641)
- [Tetrachlorodibenzodioxin co-treated with 2,4,5,2',4',5'-hexachlorobiphenyl co-treated with Diethylhexyl Phthalate co-treated with the compound] results in decreased expression of PGD mRNA (PMID 28433925)
- [the compound co-treated with Tretinoin] results in decreased expression of PGM5 mRNA (PMID 30951980)
- the compound inhibits the reaction [Progesterone results in increased expression of PGR mRNA] (PMID 31566189)
- the compound promotes the reaction [Fulvestrant results in decreased expression of PGR mRNA] (PMID 30061528)
- Drugs, Chinese Herbal inhibits the reaction [the compound affects the expression of PGR mRNA] (PMID 32488702)
- Mifepristone inhibits the reaction [the compound results in increased expression of PGR protein] (PMID 31566189)
- [the compound co-treated with Tretinoin] results in decreased expression of PIEZO1 mRNA (PMID 30951980)
- [the compound co-treated with Tretinoin] results in decreased expression of PIEZO2 mRNA (PMID 30951980)
- [the compound co-treated with Diethylhexyl Phthalate co-treated with Dibutyl Phthalate co-treated with butylbenzyl phthalate co-treated with diethyl phthalate co-treated with di-n-octyl phthalate co-treated with diisodecyl phthalate co-treated with diisononyl phthalate] results in increased expression of PIK3R1 protein (PMID 35739755)
- [the compound co-treated with Diethylhexyl Phthalate co-treated with diethyl phthalate co-treated with diisononyl phthalate co-treated with di-n-octyl phthalate co-treated with Dibutyl Phthalate co-treated with butylbenzyl phthalate co-treated with diisodecyl phthalate] results in increased expression of PIK3R1 protein (PMID 37364641)
- [Tetrachlorodibenzodioxin co-treated with 2,4,5,2',4',5'-hexachlorobiphenyl co-treated with Diethylhexyl Phthalate co-treated with the compound] results in increased expression of PIK3R1 mRNA (PMID 28433925)
- [the compound co-treated with Tretinoin] results in decreased expression of PLA2G4A mRNA (PMID 30951980)
- [the compound co-treated with Tretinoin] results in decreased expression of PLA2G7 mRNA (PMID 30951980)
- [the compound results in increased methylation of PLAGL1 exon] which results in increased abundance of 5-hydroxymethylcytosine (PMID 30044229)
- [XRCC6 gene mutant form results in increased susceptibility to potassium bromate] affects the reaction [the compound affects the expression of PLCH2 mRNA] (PMID 27082013)
- [Tetrachlorodibenzodioxin co-treated with 2,4,5,2',4',5'-hexachlorobiphenyl co-treated with Diethylhexyl Phthalate co-treated with the compound] results in increased expression of PLIN4 mRNA (PMID 28433925)
- [Dextran Sulfate co-treated with the compound] results in decreased expression of PLS1 protein (PMID 35999755)
- [Tetrachlorodibenzodioxin co-treated with 2,4,5,2',4',5'-hexachlorobiphenyl co-treated with Diethylhexyl Phthalate co-treated with the compound] results in decreased expression of PLTP mRNA (PMID 28433925)
- [Dextran Sulfate co-treated with the compound] results in decreased expression of PMEL protein (PMID 35999755)
- [Tetrachlorodibenzodioxin co-treated with 2,4,5,2',4',5'-hexachlorobiphenyl co-treated with Diethylhexyl Phthalate co-treated with the compound] results in decreased expression of PML mRNA (PMID 28433925)
- [Tetrachlorodibenzodioxin co-treated with 2,4,5,2',4',5'-hexachlorobiphenyl co-treated with Diethylhexyl Phthalate co-treated with the compound] results in decreased expression of PMVK mRNA (PMID 28433925)
- the compound promotes the reaction [Estradiol results in increased expression of PNPLA2 mRNA] (PMID 28476547)
- [Dietary Sucrose co-treated with Dietary Fats co-treated with the compound co-treated with Diethylhexyl Phthalate co-treated with Tetrachlorodibenzodioxin co-treated with 2,4,5,2',4',5'-hexachlorobiphenyl] results in decreased expression of PNPLA2 mRNA (PMID 30722647)
- [Tetrachlorodibenzodioxin co-treated with 2,4,5,2',4',5'-hexachlorobiphenyl co-treated with Diethylhexyl Phthalate co-treated with the compound] results in increased expression of PNPLA2 mRNA (PMID 28433925)
- [the compound co-treated with Tretinoin] results in decreased expression of PNPLA3 mRNA (PMID 30951980)
- Melatonin inhibits the reaction [the compound results in decreased expression of POLB mRNA] (PMID 36633214)
- the compound promotes the reaction [Dietary Fats results in decreased expression of POMC mRNA] (PMID 33254826)
- the compound promotes the reaction [Dietary Fats results in decreased expression of POMC protein] (PMID 33254826)
- PS1145 inhibits the reaction [the compound results in increased expression of POMC mRNA] (PMID 30149043)
- T 0070907 inhibits the reaction [the compound results in increased expression of POMC mRNA] (PMID 30149043)
- [Tetrachlorodibenzodioxin co-treated with 2,4,5,2',4',5'-hexachlorobiphenyl co-treated with Diethylhexyl Phthalate co-treated with the compound] results in increased expression of POR mRNA (PMID 28433925)
- [the compound co-treated with Tretinoin] results in decreased expression of POSTN mRNA (PMID 30951980)
- [the compound co-treated with Tetrachlorodibenzodioxin co-treated with 2,4,5,2',4',5'-hexachlorobiphenyl co-treated with Diethylhexyl Phthalate] affects the reaction [[Dietary Fats co-treated with Sucrose] affects the expression of PPARA mRNA] (PMID 25909471)
- [Tetrachlorodibenzodioxin co-treated with the compound co-treated with 2,4,5,2',4',5'-hexachlorobiphenyl co-treated with Diethylhexyl Phthalate co-treated with Dietary Fats] results in increased expression of PPARA mRNA (PMID 23756648)
- [the compound co-treated with Diethylhexyl Phthalate co-treated with Tetrachlorodibenzodioxin co-treated with 2,4,5,2',4',5'-hexachlorobiphenyl] promotes the reaction [[Dietary Sucrose co-treated with Dietary Fats] results in decreased expression of PPARG mRNA] (PMID 30722647)
- the compound promotes the reaction [Dietary Fats results in increased expression of PPARG mRNA] (PMID 33265944)
- Dietary Fats promotes the reaction [the compound results in increased expression of PPARG mRNA] (PMID 32623698)
- Dietary Fats promotes the reaction [the compound results in increased expression of PPARG protein] (PMID 32623698)
- ginsenoside Rh1 inhibits the reaction [the compound results in increased expression of PPARG mRNA] (PMID 32623698)
- ginsenoside Rh1 inhibits the reaction [the compound results in increased expression of PPARG protein] (PMID 32623698)
- Mifepristone inhibits the reaction [the compound results in increased expression of PPARG mRNA] (PMID 27145005)
- sulforaphane inhibits the reaction [the compound results in increased expression of PPARG mRNA] (PMID 36670177)
- 3-(4-methylphenylsulfonyl)-2-propenenitrile inhibits the reaction [the compound results in decreased expression of PPARGC1A protein] (PMID 39260547)
- Acetylcysteine inhibits the reaction [the compound results in decreased expression of PPARGC1A protein] (PMID 39260547)
- [Tetrachlorodibenzodioxin co-treated with 2,4,5,2',4',5'-hexachlorobiphenyl co-treated with Diethylhexyl Phthalate co-treated with the compound] results in increased expression of PPARGC1B mRNA (PMID 28433925)
- [the compound co-treated with Tretinoin] results in increased expression of PPP1R2-PS3 mRNA (PMID 30951980)
- [the compound co-treated with Tretinoin] results in increased expression of PPP1R3C mRNA (PMID 30951980)
- [the compound results in decreased methylation of PPP1R9A intron] which results in decreased abundance of 5-hydroxymethylcytosine (PMID 30044229)
- the compound results in decreased methylation of and results in increased phosphorylation of and results in decreased activity of PPP2CA protein (PMID 32278051)
- [the compound co-treated with Tretinoin] results in increased expression of PREX2 mRNA (PMID 30951980)
- [potassium bromate co-treated with the compound] affects the expression of PRG4 mRNA (PMID 27082013)
- [XRCC6 gene mutant form results in increased susceptibility to potassium bromate] affects the reaction [[potassium bromate co-treated with the compound] affects the expression of PRG4 mRNA] (PMID 27082013)
- 3-(4-methylphenylsulfonyl)-2-propenenitrile inhibits the reaction [the compound results in decreased phosphorylation of PRKAA1 protein] (PMID 39260547)
- Acetylcysteine inhibits the reaction [the compound results in decreased phosphorylation of PRKAA1 protein] (PMID 39260547)
- VDAC1 promotes the reaction [the compound results in decreased phosphorylation of PRKAA1 protein] (PMID 36858637)
- 3-(4-methylphenylsulfonyl)-2-propenenitrile inhibits the reaction [the compound results in decreased phosphorylation of PRKAA2 protein] (PMID 39260547)
- Acetylcysteine inhibits the reaction [the compound results in decreased phosphorylation of PRKAA2 protein] (PMID 39260547)
- VDAC1 promotes the reaction [the compound results in decreased phosphorylation of PRKAA2 protein] (PMID 36858637)
- the compound affects the reaction [Estriol results in increased secretion of PRL protein] (PMID 20950447)
- [the compound co-treated with Diethylhexyl Phthalate] results in decreased expression of PRL mRNA (PMID 22828881)
- the compound inhibits the reaction [Estradiol results in increased secretion of PRL protein] (PMID 20950447)
- the compound inhibits the reaction [Estrone results in increased secretion of PRL protein] (PMID 20950447)
- [the compound co-treated with Tretinoin] results in increased expression of PRL2B1 mRNA (PMID 30951980)
- [the compound co-treated with Tretinoin] results in decreased expression of PRRX1 mRNA (PMID 30951980)
- [Tetrachlorodibenzodioxin co-treated with 2,4,5,2',4',5'-hexachlorobiphenyl co-treated with Diethylhexyl Phthalate co-treated with the compound] results in increased expression of PTEN mRNA (PMID 28433925)
- [Tetrachlorodibenzodioxin co-treated with 2,4,5,2',4',5'-hexachlorobiphenyl co-treated with Diethylhexyl Phthalate co-treated with the compound] results in decreased expression of PTGDS mRNA (PMID 28433925)
- [the compound co-treated with Tretinoin] results in decreased expression of PTGS2 mRNA (PMID 30951980)
- [potassium bromate co-treated with the compound] affects the expression of PTGS2 mRNA (PMID 27082013)
- [XRCC6 gene mutant form results in increased susceptibility to potassium bromate] affects the reaction [[potassium bromate co-treated with the compound] affects the expression of PTGS2 mRNA] (PMID 27082013)
- [the compound co-treated with Diethylhexyl Phthalate co-treated with diethyl phthalate co-treated with diisononyl phthalate co-treated with di-n-octyl phthalate co-treated with Dibutyl Phthalate co-treated with butylbenzyl phthalate co-treated with diisodecyl phthalate] results in decreased expression of PTK2 protein (PMID 37364641)
- [the compound co-treated with Tretinoin] results in decreased expression of PTPRV mRNA (PMID 30951980)
- [the compound co-treated with Tretinoin] results in decreased expression of PTRF mRNA (PMID 30951980)
- [the compound co-treated with Tretinoin] results in decreased expression of PWWP4B mRNA (PMID 30951980)
- the compound promotes the reaction [Dietary Fats results in increased expression of PYCARD mRNA] (PMID 33265944)
- [Dextran Sulfate co-treated with the compound] results in decreased expression of PYGB protein (PMID 35999755)
- [Dextran Sulfate co-treated with the compound] results in decreased expression of RAB21 protein (PMID 35999755)
- [Dextran Sulfate co-treated with the compound] results in decreased expression of RAB27B protein (PMID 35999755)
- [Dextran Sulfate co-treated with the compound] results in decreased expression of RAB39B protein (PMID 35999755)
- Acetylcysteine inhibits the reaction [the compound results in increased expression of RACK1 mRNA] (PMID 36315628)
- 2-(2-amino-3-methoxyphenyl)-4H-1-benzopyran-4-one inhibits the reaction [the compound results in increased phosphorylation of and results in increased activity of RB1 protein] (PMID 21813366)
- the compound results in increased phosphorylation of and results in increased activity of RB1 protein (PMID 21813366)
- Pertussis Toxin inhibits the reaction [the compound results in increased phosphorylation of and results in increased activity of RB1 protein] (PMID 21813366)
- [the compound co-treated with Tretinoin] results in decreased expression of RBP4 mRNA (PMID 30951980)
- [Dextran Sulfate co-treated with the compound] results in decreased expression of RBP4 protein (PMID 35999755)
- Mifepristone inhibits the reaction [the compound results in decreased expression of RBP4 mRNA] (PMID 31566189)
- [Dextran Sulfate co-treated with the compound] results in increased expression of REG1 protein (PMID 35999755)
- 3-(4-methylphenylsulfonyl)-2-propenenitrile inhibits the reaction [the compound results in increased phosphorylation of and results in increased localization of RELA protein] (PMID 39260547)
- Acetylcysteine inhibits the reaction [the compound results in increased phosphorylation of RELA protein] (PMID 39260547)
- the compound results in increased phosphorylation of and affects the localization of RELA protein (PMID 30609183)
- the compound results in increased phosphorylation of and results in increased localization of RELA protein (PMID 39260547)
- [the compound co-treated with Tretinoin] results in decreased expression of RELN mRNA (PMID 30951980)
- [the compound co-treated with Dietary Fats] results in increased expression of RETN protein (PMID 23493373)
- [Dextran Sulfate co-treated with the compound] results in increased expression of RETNLG protein (PMID 35999755)
- the compound inhibits the reaction [Estradiol results in increased expression of RGS16 mRNA] (PMID 28476547)
- rhosin inhibits the reaction [the compound results in increased expression of RHOA protein] (PMID 39527977)
- Y 27632 inhibits the reaction [the compound results in increased expression of RHOA protein] (PMID 39527977)
- [the compound co-treated with Tretinoin] results in increased expression of RHOX6 mRNA (PMID 30951980)
- [the compound co-treated with Tretinoin] results in increased expression of RHOX9 mRNA (PMID 30951980)
- Melatonin inhibits the reaction [the compound results in increased expression of RIPK1 protein] (PMID 36549428)
- Melatonin inhibits the reaction [the compound results in increased expression of RIPK3 protein] (PMID 36549428)
- necrostatin-1 inhibits the reaction [the compound results in increased expression of RIPK3 protein] (PMID 32144343)
- [the compound co-treated with Tretinoin] results in decreased expression of RN28S1 mRNA (PMID 30951980)
- [the compound co-treated with Tretinoin] results in decreased expression of RN45S mRNA (PMID 30951980)
- [potassium bromate co-treated with the compound] affects the expression of ROBO3 mRNA (PMID 27082013)
- [XRCC6 gene mutant form results in increased susceptibility to potassium bromate] affects the reaction [[potassium bromate co-treated with the compound] affects the expression of ROBO3 mRNA] (PMID 27082013)
- rhosin inhibits the reaction [the compound results in increased expression of ROCK2 protein] (PMID 39527977)
- Y 27632 inhibits the reaction [the compound results in increased expression of ROCK2 protein] (PMID 39527977)
- [the compound co-treated with Tretinoin] results in decreased expression of ROR1 mRNA (PMID 30951980)
- [the compound co-treated with Tretinoin] results in decreased expression of ROR2 mRNA (PMID 30951980)
- Cholecalciferol inhibits the reaction [the compound results in increased expression of RORC mRNA alternative form] (PMID 32702508)
- [Tetrachlorodibenzodioxin co-treated with 2,4,5,2',4',5'-hexachlorobiphenyl co-treated with Diethylhexyl Phthalate co-treated with the compound] results in increased expression of RORC mRNA (PMID 28433925)
- [the compound co-treated with Tretinoin] results in increased expression of RPL30 mRNA (PMID 30951980)
- [the compound co-treated with Tretinoin] results in decreased expression of RPLP2-PS1 mRNA (PMID 30951980)
- [the compound co-treated with Tretinoin] results in decreased expression of RPS29 mRNA (PMID 30951980)
- the compound results in increased expression of and results in increased localization of RSAD2 protein (PMID 38828519)
- Mifepristone inhibits the reaction [the compound results in decreased expression of RYR2 mRNA] (PMID 31566189)
- [the compound co-treated with Tretinoin] results in decreased expression of S100A6 mRNA (PMID 30951980)
- [the compound results in increased susceptibility to Estradiol] which results in increased expression of S100A8 mRNA (PMID 27312807)
- the compound inhibits the reaction [Estradiol results in decreased expression of S100A9 mRNA] (PMID 27312807)
- Fulvestrant inhibits the reaction [the compound results in increased expression of S100G mRNA] (PMID 15509668)
- Fulvestrant inhibits the reaction [the compound results in increased expression of S100G protein] (PMID 15509668)
- Mifepristone inhibits the reaction [the compound results in increased expression of S100G mRNA] (PMID 15509668)
- Mifepristone inhibits the reaction [the compound results in increased expression of S100G protein] (PMID 15509668)
- [XRCC6 gene mutant form results in increased susceptibility to potassium bromate] affects the reaction [the compound affects the expression of SAA3 mRNA] (PMID 27082013)
- [Tetrachlorodibenzodioxin co-treated with 2,4,5,2',4',5'-hexachlorobiphenyl co-treated with Diethylhexyl Phthalate co-treated with the compound] results in decreased expression of SC5D mRNA (PMID 28433925)
- [Tetrachlorodibenzodioxin co-treated with 2,4,5,2',4',5'-hexachlorobiphenyl co-treated with Diethylhexyl Phthalate co-treated with the compound] results in decreased expression of SCAP mRNA (PMID 28433925)
- [the compound co-treated with Tretinoin] results in decreased expression of SCARF2 mRNA (PMID 30951980)
- [the compound co-treated with Diethylhexyl Phthalate co-treated with Dibutyl Phthalate co-treated with butylbenzyl phthalate co-treated with diethyl phthalate co-treated with di-n-octyl phthalate co-treated with diisodecyl phthalate co-treated with diisononyl phthalate] results in increased expression of SCD1 mRNA (PMID 35739755)
- the compound promotes the reaction [Estradiol results in increased expression of SCD1 mRNA] (PMID 28476547)
- [Dietary Sucrose co-treated with Dietary Fats co-treated with the compound co-treated with Diethylhexyl Phthalate co-treated with Tetrachlorodibenzodioxin co-treated with 2,4,5,2',4',5'-hexachlorobiphenyl] results in increased expression of SCD1 mRNA (PMID 30722647)
- [Vancomycin co-treated with Metronidazole co-treated with Ampicillin co-treated with Neomycin] inhibits the reaction [the compound results in increased expression of SCD1 protein] (PMID 37211107)
- [the compound co-treated with Diethylhexyl Phthalate] results in decreased expression of SCGB1B27 mRNA (PMID 22828881)
- Melatonin inhibits the reaction [the compound results in decreased expression of SDHB protein] (PMID 36549428)
- [Tetrachlorodibenzodioxin co-treated with 2,4,5,2',4',5'-hexachlorobiphenyl co-treated with Diethylhexyl Phthalate co-treated with the compound] results in decreased expression of SDR9C7 mRNA (PMID 28433925)
- [Tetrachlorodibenzodioxin co-treated with the compound co-treated with 2,4,5,2',4',5'-hexachlorobiphenyl co-treated with Diethylhexyl Phthalate co-treated with Dietary Fats] results in decreased expression of SELENOP mRNA (PMID 23756648)
- [Dextran Sulfate co-treated with the compound] results in decreased expression of SERPINA1B protein (PMID 35999755)
- [Dextran Sulfate co-treated with the compound] results in decreased expression of SERPINA1E protein (PMID 35999755)
- [the compound co-treated with Tretinoin] results in decreased expression of SERPINE2 mRNA (PMID 30951980)
- [the compound co-treated with Tretinoin] results in decreased expression of SERPINF1 mRNA (PMID 30951980)
- [the compound co-treated with Tretinoin] results in decreased expression of SFN mRNA (PMID 30951980)
- [Tetrachlorodibenzodioxin co-treated with 2,4,5,2',4',5'-hexachlorobiphenyl co-treated with Diethylhexyl Phthalate co-treated with the compound] results in decreased expression of SIGMAR1 mRNA (PMID 28433925)
- [Tetrachlorodibenzodioxin co-treated with 2,4,5,2',4',5'-hexachlorobiphenyl co-treated with Diethylhexyl Phthalate co-treated with the compound] results in increased expression of SIK1 mRNA (PMID 28433925)
- 3-(4-methylphenylsulfonyl)-2-propenenitrile inhibits the reaction [the compound results in decreased expression of SIRT1 protein] (PMID 39260547)
- Acetylcysteine inhibits the reaction [the compound results in decreased expression of SIRT1 protein] (PMID 39260547)
- [Dietary Fats co-treated with the compound co-treated with Cholesterol] results in decreased expression of SIRT1 protein (PMID 33239236)
- Melatonin inhibits the reaction [the compound results in decreased expression of SIRT1 protein] (PMID 36549428)
- Resveratrol inhibits the reaction [[Dietary Fats co-treated with the compound co-treated with Cholesterol] results in decreased expression of SIRT1 protein] (PMID 33239236)
- Decitabine inhibits the reaction [the compound results in decreased expression of SLC12A5 mRNA] (PMID 23440186)
- [the compound co-treated with Tretinoin] results in increased expression of SLC16A3 mRNA (PMID 30951980)
- [the compound co-treated with Tretinoin] results in decreased expression of SLC16A6 mRNA (PMID 30951980)
- [the compound co-treated with Diethylhexyl Phthalate co-treated with diethyl phthalate co-treated with diisononyl phthalate co-treated with di-n-octyl phthalate co-treated with Dibutyl Phthalate co-treated with butylbenzyl phthalate co-treated with diisodecyl phthalate] results in decreased expression of SLC1A5 mRNA (PMID 37364641)
- [the compound co-treated with Resveratrol co-treated with Corn Oil] results in increased expression of SLC25A20 mRNA (PMID 36432690)
- [Tetrachlorodibenzodioxin co-treated with 2,4,5,2',4',5'-hexachlorobiphenyl co-treated with Diethylhexyl Phthalate co-treated with the compound] results in increased expression of SLC25A20 mRNA (PMID 28433925)
- [XRCC6 gene mutant form results in increased susceptibility to potassium bromate] affects the reaction [the compound affects the expression of SLC26A7 mRNA] (PMID 27082013)
- [Tetrachlorodibenzodioxin co-treated with 2,4,5,2',4',5'-hexachlorobiphenyl co-treated with Diethylhexyl Phthalate co-treated with the compound] results in increased expression of SLC27A1 mRNA (PMID 28433925)
- [the compound co-treated with sodium arsenite] results in increased expression of SLC27A2 mRNA (PMID 30208560)
- [Tetrachlorodibenzodioxin co-treated with 2,4,5,2',4',5'-hexachlorobiphenyl co-treated with Diethylhexyl Phthalate co-treated with the compound] results in increased expression of SLC27A2 mRNA (PMID 28433925)
- [Dietary Sucrose co-treated with Dietary Fats co-treated with the compound co-treated with Diethylhexyl Phthalate co-treated with Tetrachlorodibenzodioxin co-treated with 2,4,5,2',4',5'-hexachlorobiphenyl] results in decreased expression of SLC27A4 mRNA (PMID 30722647)
- [the compound co-treated with Diethylhexyl Phthalate co-treated with diethyl phthalate co-treated with diisononyl phthalate co-treated with di-n-octyl phthalate co-treated with Dibutyl Phthalate co-treated with butylbenzyl phthalate co-treated with diisodecyl phthalate] results in decreased expression of SLC2A1 mRNA (PMID 37364641)
- [the compound co-treated with Diethylhexyl Phthalate co-treated with Dibutyl Phthalate co-treated with butylbenzyl phthalate co-treated with diethyl phthalate co-treated with di-n-octyl phthalate co-treated with diisodecyl phthalate co-treated with diisononyl phthalate] results in increased expression of SLC2A2 mRNA (PMID 35739755)
- [the compound co-treated with Diethylhexyl Phthalate co-treated with diethyl phthalate co-treated with diisononyl phthalate co-treated with di-n-octyl phthalate co-treated with Dibutyl Phthalate co-treated with butylbenzyl phthalate co-treated with diisodecyl phthalate] results in decreased expression of SLC2A3 protein (PMID 37364641)

Compound: bisphenol A (MeSH C006780)
